Complex: High-throughput cluster 374
Organism: Saccharomyces cerevisiae S288C
Source: YHTP2008, clusters from affinity purification and mass spectrometry

Subunits:
- HMG1
- HMG2